Cell redox homeostasis

Organism: Homo sapiens
Source: Reactome R-HSA-1222541; GO: cell redox homeostasis (GO:0045454)

Parent pathway: Latent infection - Other responses of Mtb to phagocytosis

The most important response of Mtb to oxidative stress is provided by catalase and peroxiredoxins, both of which get their reducing equivalents through a network of disulfide proteins and, finally, from NAD(P)H. Multiple redundancies make choosing a good drug target difficult (Koul et al. 2011). Optimum efficacy can only be expected from inhibitors of the most upstream components of the redox cascades, i.e. the NAD(P)H-dependent reductases TrxB and Lpd (Jaeger & Flohe 2006).
Evidence (PubMed): 17012768, 21270886

Steps, following the curated links (steps without a link are placed after those that make their inputs):

1. AhpD reactivates AhpC
Peroxiredoxin AhpC gets its reducing equivalents through a cascade of proteins via AhpD, a disulfide reductase, DlaT, a lipoylated disulfide reductase, and, finally, from lpdC, the NADH-dependent dihydrolipoyl reductase. The latter two are also part of the pyruvate dehydrogenase complex (Venugopal et al. 2011).
Reaction: AhpC(ox.) + AhpD -> AhpD(ox.) + AhpC
Takes place in: cytosol
Catalyst: AhpD trimer, disulfide oxidoreductase activity
Where:
  AhpC(ox.): with L-cystine (cross-link) at 174, L-cystine (cross-link) at 176
  AhpD(ox.): with L-cystine (cross-link) at 130
  AhpD trimer = complex of 3 AhpD
Evidence (PubMed): 21238944
Follows, from another pathway: Peroxynitrite is reduced to nitrite by AhpC (in Tolerance by Mtb to nitric oxide produced by macrophages); AhpC reduces H2O2 (in Tolerance of reactive oxygen produced by macrophages); AhpC reduces peroxidated lipids (in Tolerance of reactive oxygen produced by macrophages)
Leads to: step 2

2. DlaT reactivates AhpD
Peroxiredoxin AhpC gets its reducing equivalents through a cascade of proteins via AhpD, a disulfide reductase, DlaT, a lipoylated disulfide reductase, and, finally, from lpdC, the NADH-dependent dihydrolipoyl reductase. The latter two are also part of the pyruvate dehydrogenase complex (Venugopal et al. 2011).
Reaction: AhpD(ox.) + DlaT -> AhpD + DlaT(ox.)
Takes place in: cytosol
Catalyst: DlaT, disulfide oxidoreductase activity
Evidence (PubMed): 11799204
Leads to: step 3

3. LpdC dimer reactivates DlaT
Peroxiredoxin AhpC gets its reducing equivalents through a cascade of proteins via AhpD, a disulfide reductase, DlaT, a lipoylated disulfide reductase, and, finally, from lpdC, the NADH-dependent dihydrolipoyl reductase. The latter two are also part of the pyruvate dehydrogenase complex (Venugopal et al. 2011).
Reaction: NADH + DlaT(ox.) + H+ -> DlaT + NAD
Takes place in: cytosol
Catalyst: LpdC dimer, dihydrolipoyl dehydrogenase (NADH) activity (EC 1.8.1.4)
Where:
  LpdC dimer = complex of 2 LpdC, 2 FAD(3-)
Evidence (PubMed): 11799204

4. TrxA reactivates AhpC
The peroxiredoxin AhpC can be alternatively reactivated by TrxA (Jaeger et al. 2004).
Reaction: AhpC(ox.) + TrxA -> TrxA(ox.) + AhpC
Takes place in: cytosol
Catalyst: TrxA, disulfide oxidoreductase activity
Where:
  TrxA(ox.): with L-cystine (cross-link) at 37
Evidence (PubMed): 14871480
Follows, from another pathway: Peroxynitrite is reduced to nitrite by AhpC (in Tolerance by Mtb to nitric oxide produced by macrophages); AhpC reduces H2O2 (in Tolerance of reactive oxygen produced by macrophages); AhpC reduces peroxidated lipids (in Tolerance of reactive oxygen produced by macrophages)
Leads to: step 6

5. TrxA/B1 reactivates Tpx
The Tpx peroxiredoxin is reactivated by either TrxA or TrxB1 (Jaeger et al. 2006).
Reaction: TrxA/B1 + Tpx(ox.) -> TrxA/B1 (ox.) + Tpx
Takes place in: cytosol
Catalyst: TrxA/B1, disulfide oxidoreductase activity
Where:
  TrxA/B1 = any of TrxA, TrxB1 (trx-2)
  Tpx(ox.): with L-cystine (cross-link) at 60
  TrxA/B1 (ox.) = any of TrxA(ox.), TrxB1(ox.) (trx-2)
  TrxB1(ox.) (trx-2): with L-cystine (cross-link) at 30
Evidence (PubMed): 14871480
Follows, from another pathway: Peroxynitrite is reduced to nitrite by Tpx (in Tolerance by Mtb to nitric oxide produced by macrophages)
Leads to: step 6

6. TrxB reactivates TrxA
TrxB is an NADPH-dependent thioredoxin reductase that reactivates TrxA (Jaeger et al. 2006).
Reaction: NADPH + TrxA(ox.) + H+ -> TrxA + NADP+
Takes place in: cytosol
Catalyst: TrxB dimer, thioredoxin-disulfide reductase (NADPH) activity (EC 1.8.1.9)
Where:
  TrxB dimer = complex of 2 FAD(3-), 2 TrxB
Evidence (PubMed): 14871480
Follows, from another pathway: MscR reduces nitrosomycothiol to ammonia (in Tolerance by Mtb to nitric oxide produced by macrophages); MsrA/B reduces peptide-methionine S/R-sulfoxides (in Tolerance by Mtb to nitric oxide produced by macrophages)

7. Fgd1 reactivates F420
The enzyme in Mtb known to reduce F420 is the glucose-6-phosphate dehydrogenase Fgd1 (Bashiri et al. 2008).
Reaction: G6P [cytosol] + F420(ox.) [cytoplasm] -> 6-Phospho-D-glucono-1,5-lactone [cytosol] + F420(red.) [cytoplasm]
Catalyst: Fgd1 [cytosol], oxidoreductase activity, acting on CH-OH group of donors (EC 1.1)
Where:
  G6P = alpha-D-glucose 6-phosphate(2-)
  6-Phospho-D-glucono-1,5-lactone = 6-O-phosphonato-D-glucono-1,5-lactone(2-)
Evidence (PubMed): 18434308

Participating genes (0): 
Mycobacterium tuberculosis H37Rv genes: ahpC, ahpD, dlaT, fgd1, lpdC, tpx, trxA, trxB
Mycobacterium tuberculosis CDC1551 genes: trx-2